# C7a-C7a:O7a-O7a:O6a+R-O6a+R
KEGG reaction class RC03568 (atom-type changes at the reaction centre, the different atoms and the matched atoms)

Substrate-product pairs
- 1-Acyl-sn-glycerol 3-phosphate / Acyl phosphate

Reactions
- Acyl phosphate + sn-Glycerol 3-phosphate <=> 1-Acyl-sn-glycerol 3-phosphate + Orthophosphate (R12241)

Pathways
- Glycerolipid metabolism (rn00561)
- Metabolic pathways (rn01100)

Orthologs
- acyl phosphate:glycerol-3-phosphate acyltransferase [EC:2.3.1.275] (K08591)
